BioModels MODEL0403888565: Nutsch2005_phototaxis_noncyc_spontaneous (part 2 of 6)

Publication: PMID 17708428

A quantitative model of the switch cycle of an archaeal flagellar motor and its sensory control, Nutsch et al, Biophys. J. 2005 ( 16192281 ) and del Rosario et al, IET Syst. Biol. 2007 17708428 . This is the non-cyclic model for spontaneous simulations used in creating Figure 5C of del Rosario 2007. The value plotted in the figure is ks*A_43(t)/max(ks*A_43(t)), where ks is a model parameter. In the figure, the asymmetric model with 10% and 50% increase in parameter R_cw are compared with data for spontaneous, repellent and attractant stimuli.
There are 5 SBML models provided:
spontaneous simulations (all light parameters Iuv, Ibl and Ior are zero)
repellent dark (sensor via SRII but with Ibl = 0)
repellent light (sensor via SRII)
attractant dark (sensor via SRI but with Iuv=Ior=0)
attractant light (sensor via SRI)
The 5 SBML files are "symmetric" models since the parameters in the clockwise and counter-clockwise directions are equal. For the asymmetric simulations in Figure 5c, parameter R_cw must be increased 10% and 50%.
We provide the following Matlab code to plot figure 5c using the Systems Biology Toolbox:
---- begining of Matlab code
myodeoptions = odeset('AbsTol', 1e-10, 'RelTol', 1e-8);
dark1 = linspace(0, 2, 1000);
lighton = linspace(2, 2+0.02, 100);
dark2 = linspace(2+0.02, 60, 1000)
%for spontaneous, no need to separate since all dark
tspan = [dark1,lighton(2:end),dark2(2:end)];
sbmodspont = SBmodel('Nutsch2005_phototaxis_noncyc_spont.xml');
sbmodrepdark = SBmodel('Nutsch2005_phototaxis_noncyc_rep_dark.xml');
sbmodreplight = SBmodel('Nutsch2005_phototaxis_noncyc_rep_light.xml');
sbmodattdark = SBmodel('Nutsch2005_phototaxis_noncyc_att_dark.xml');
sbmodattlight = SBmodel('Nutsch2005_phototaxis_noncyc_att_light.xml');
R_cw_nominal = SBparameters(sbmodspont, 'R_cw');
R_cw_10inc = R_cw_nominal + 0.1*R_cw_nominal;
R_cw_50inc = R_cw_nominal + 0.5*R_cw_nominal;
sbmodspont10 = SBparameters(sbmodspont, 'R_cw', R_cw_10inc);
sbmodspont50 = SBparameters(sbmodspont, 'R_cw', R_cw_50inc);
clear sbmodspont
sbmodrepdark10 = SBparameters(sbmodrepdark, 'R_cw', R_cw_10inc);
sbmodreplight10 = SBparameters(sbmodreplight, 'R_cw', R_cw_10inc);
sbmodrepdark50 = SBparameters(sbmodrepdark, 'R_cw', R_cw_50inc);
sbmodreplight50 = SBparameters(sbmodreplight, 'R_cw', R_cw_50inc);
clear sbmodrepdark sbmodreplight
sbmodattdark10 = SBparameters(sbmodattdark, 'R_cw', R_cw_10inc);
sbmodattlight10 = SBparameters(sbmodattlight, 'R_cw', R_cw_10inc);
sbmodattdark50 = SBparameters(sbmodattdark, 'R_cw', R_cw_50inc);
sbmodattlight50 = SBparameters(sbmodattlight, 'R_cw', R_cw_50inc);
clear sbmodattdark sbmodattlight
%Asymmetric Spontaneous Simulations, 10% increase in parameter R_cw
sboutput_spont_Rcw10 = SBsimulate(sbmodspont10, 'ode15s', tspan, [], myodeoptions);
%Asymmetric Spontaneous Simulations, 50% increase in parameter R_cw
sboutput_spont_Rcw50 = SBsimulate(sbmodspont50, 'ode15s', tspan, [], myodeoptions);
%Asymmetric Repellent Simulations, 10% increase in parameter R_cw
sboutput_rep_dark1_Rcw10 = SBsimulate(sbmodrepdark10, 'ode15s', dark1, [], myodeoptions);
initcondafterdark1 = sboutput_rep_dark1_Rcw10.statevalues(end,:);
sboutput_rep_light_Rcw10 = SBsimulate(sbmodreplight10, 'ode15s', lighton, initcondafterdark1, myodeoptions);
initcondafterlight = sboutput_rep_light_Rcw10.statevalues(end,:);
sboutput_rep_dark2_Rcw10 = SBsimulate(sbmodrepdark10, 'ode15s', dark2, initcondafterlight, myodeoptions);
%Asymmetric Repellent Simulations, 50% increase in parmaeter R_cw
sboutput_rep_dark1_Rcw50 = SBsimulate(sbmodrepdark50, 'ode15s', dark1, [], myodeoptions);
initcondafterdark1 = sboutput_rep_dark1_Rcw50.statevalues(end,:);
sboutput_rep_light_Rcw50 = SBsimulate(sbmodreplight50, 'ode15s', lighton, initcondafterdark1, myodeoptions);
initcondafterlight = sboutput_rep_light_Rcw50.statevalues(end,:);
sboutput_rep_dark2_Rcw50 = SBsimulate(sbmodrepdark50, 'ode15s', dark2, initcondafterlight, myodeoptions);
%Asymmetric Attractant Simulations, 10% increase in parameter R_cw
sboutput_att_dark1_Rcw10 = SBsimulate(sbmodattdark10, 'ode15s', dark1, [], myodeoptions);
initcondafterdark1 = sboutput_att_dark1_Rcw10.statevalues(end,:);
sboutput_att_light_Rcw10 = SBsimulate(sbmodattlight10, 'ode15s', lighton, initcondafterdark1, myodeoptions);
initcondafterlight = sboutput_att_light_Rcw10.statevalues(end,:);
sboutput_att_dark2_Rcw10 = SBsimulate(sbmodattdark10, 'ode15s', dark2, initcondafterlight, myodeoptions);
%Asymmetric Attractant Simulations, 50% increase in parameter R_cw
sboutput_att_dark1_Rcw50 = SBsimulate(sbmodattdark50, 'ode15s', dark1, [], myodeoptions);
initcondafterdark1 = sboutput_att_dark1_Rcw50.statevalues(end,:);
sboutput_att_light_Rcw50 = SBsimulate(sbmodattlight50, 'ode15s', lighton, initcondafterdark1, myodeoptions);
initcondafterlight = sboutput_att_light_Rcw50.statevalues(end,:);
sboutput_att_dark2_Rcw50 = SBsimulate(sbmodattdark50, 'ode15s', dark2, initcondafterlight, myodeoptions);
A44cwindex = stateindexSB(sbmodspont10, 'A_cw43');
A44ccwindex = stateindexSB(sbmodspont10, 'A_ccw43');
ks_cw = SBparameters(sbmodspont10, 'ks_cw');
ks_cc = SBparameters(sbmodspont10, 'ks_cc');
yfig5cspontRcw10 = (sboutput_spont_Rcw10.statevalues(:, A44cwindex)*ks_cw + sboutput_spont_Rcw10.statevalues(:, A44ccwindex)*ks_cc) / ...
max(sboutput_spont_Rcw10.statevalues(:, A44cwindex)*ks_cw + sboutput_spont_Rcw10.statevalues(:, A44ccwindex)*ks_cc);
yfig5cspontRcw50 = (sboutput_spont_Rcw50.statevalues(:, A44cwindex)*ks_cw + sboutput_spont_Rcw50.statevalues(:, A44ccwindex)*ks_cc) / ...
max(sboutput_spont_Rcw50.statevalues(:, A44cwindex)*ks_cw + sboutput_spont_Rcw50.statevalues(:, A44ccwindex)*ks_cc);
A44cwindex = stateindexSB(sbmodrepdark10, 'A_cw43');
A44ccwindex = stateindexSB(sbmodrepdark10, 'A_ccw43');
ks_cw = SBparameters(sbmodrepdark10, 'ks_cw');
ks_cc = SBparameters(sbmodrepdark10, 'ks_cc');
tfig5crepRcw10 = [sboutput_rep_dark1_Rcw10.time(:)', sboutput_rep_light_Rcw10.time(:)', sboutput_rep_dark2_Rcw10.time(:)'];
A44cwrepRcw10 = [sboutput_rep_dark1_Rcw10.statevalues(:, A44cwindex);
sboutput_rep_light_Rcw10.statevalues(:, A44cwindex);
sboutput_rep_dark2_Rcw10.statevalues(:, A44cwindex)];
A44ccwrepRcw10 = [sboutput_rep_dark1_Rcw10.statevalues(:, A44ccwindex);
sboutput_rep_light_Rcw10.statevalues(:, A44ccwindex);
sboutput_rep_dark2_Rcw10.statevalues(:, A44ccwindex)];
yfig5crepRcw10 = (A44cwrepRcw10*ks_cw + A44ccwrepRcw10*ks_cc) / ...
max(A44cwrepRcw10*ks_cw + A44ccwrepRcw10*ks_cc);
tfig5crepRcw50 = [sboutput_rep_dark1_Rcw50.time(:)', sboutput_rep_light_Rcw50.time(:)', sboutput_rep_dark2_Rcw50.time(:)'];
A44cwrepRcw50 = [sboutput_rep_dark1_Rcw50.statevalues(:, A44cwindex);
sboutput_rep_light_Rcw50.statevalues(:, A44cwindex);
sboutput_rep_dark2_Rcw50.statevalues(:, A44cwindex)];
A44ccwrepRcw50 = [sboutput_rep_dark1_Rcw50.statevalues(:, A44ccwindex);
sboutput_rep_light_Rcw50.statevalues(:, A44ccwindex);
sboutput_rep_dark2_Rcw50.statevalues(:, A44ccwindex)];
yfig5crepRcw50 = (A44cwrepRcw50*ks_cw + A44ccwrepRcw50*ks_cc) / ...
max(A44cwrepRcw50*ks_cw + A44ccwrepRcw50*ks_cc);
A44cwindex = stateindexSB(sbmodattdark10, 'A_cw43');
A44ccwindex = stateindexSB(sbmodattdark10, 'A_ccw43');
ks_cw = SBparameters(sbmodattdark10, 'ks_cw');
ks_cc = SBparameters(sbmodattdark10, 'ks_cc');
tfig5cattRcw10 = [sboutput_att_dark1_Rcw10.time(:)', sboutput_att_light_Rcw10.time(:)', sboutput_att_dark2_Rcw10.time(:)'];
A44cwattRcw10 = [sboutput_att_dark1_Rcw10.statevalues(:, A44cwindex);
sboutput_att_light_Rcw10.statevalues(:, A44cwindex);
sboutput_att_dark2_Rcw10.statevalues(:, A44cwindex)];
A44ccwattRcw10 = [sboutput_att_dark1_Rcw10.statevalues(:, A44ccwindex);
sboutput_att_light_Rcw10.statevalues(:, A44ccwindex);
sboutput_att_dark2_Rcw10.statevalues(:, A44ccwindex)];
yfig5cattRcw10 = (A44cwattRcw10*ks_cw + A44ccwattRcw10*ks_cc) / ...
max(A44cwattRcw10*ks_cw + A44ccwattRcw10*ks_cc);
tfig5cattRcw50 = [sboutput_att_dark1_Rcw50.time(:)', sboutput_att_light_Rcw50.time(:)', sboutput_att_dark2_Rcw50.time(:)'];
A44cwattRcw50 = [sboutput_att_dark1_Rcw50.statevalues(:, A44cwindex);
sboutput_att_light_Rcw50.statevalues(:, A44cwindex);
sboutput_att_dark2_Rcw50.statevalues(:, A44cwindex)];
A44ccwattRcw50 = [sboutput_att_dark1_Rcw50.statevalues(:, A44ccwindex);
sboutput_att_light_Rcw50.statevalues(:, A44ccwindex);
sboutput_att_dark2_Rcw50.statevalues(:, A44ccwindex)];
yfig5cattRcw50 = (A44cwattRcw50*ks_cw + A44ccwattRcw50*ks_cc) / ...
max(A44cwattRcw50*ks_cw + A44ccwattRcw50*ks_cc);
figure
plot(tfig5crepRcw10, yfig5crepRcw10, 'y', 'linewidth', 2)
hold on
plot(tfig5crepRcw50, yfig5crepRcw50, 'k')
legend('R_{cw} increased 10%', 'R_{cw} increased 50%')
plot(sboutput_spont_Rcw10.time, yfig5cspontRcw10, 'y', 'linewidth', 2)
plot(sboutput_spont_Rcw50.time, yfig5cspontRcw50, 'k')
plot(tfig5cattRcw10, yfig5cattRcw10, 'y', 'linewidth', 2)
plot(tfig5cattRcw50, yfig5cattRcw50, 'k')
grid on
myaxis = axis; axis([0 60 0 1.2])
text(1, 1.1, 'repellent'); text(10, 1.1, 'spontaneous'); text(25, 1.1, 'attractant')
xlabel('time, s'); ylabe

73. R_cw36ass: R_cw36 => R_cw37
   modifier: CheYP_cw (raises the rate)
   rate = CheYP_cw * R_cw36 * (44 - 36) * kassR_cw
   with kassR_cw = 0.5341
74. R_ccw36ass: R_ccw36 => R_ccw37
   modifier: CheYP_ccw (raises the rate)
   rate = CheYP_ccw * R_ccw36 * (44 - 36) * kassR_cc
   with kassR_cc = 0.5341
75. R_cw37ass: R_cw37 => R_cw38
   modifier: CheYP_cw (raises the rate)
   rate = CheYP_cw * R_cw37 * (44 - 37) * kassR_cw
   with kassR_cw = 0.5341
76. R_ccw37ass: R_ccw37 => R_ccw38
   modifier: CheYP_ccw (raises the rate)
   rate = CheYP_ccw * R_ccw37 * (44 - 37) * kassR_cc
   with kassR_cc = 0.5341
77. R_cw38ass: R_cw38 => R_cw39
   modifier: CheYP_cw (raises the rate)
   rate = CheYP_cw * R_cw38 * (44 - 38) * kassR_cw
   with kassR_cw = 0.5341
78. R_ccw38ass: R_ccw38 => R_ccw39
   modifier: CheYP_ccw (raises the rate)
   rate = CheYP_ccw * R_ccw38 * (44 - 38) * kassR_cc
   with kassR_cc = 0.5341
79. R_cw39ass: R_cw39 => R_cw40
   modifier: CheYP_cw (raises the rate)
   rate = CheYP_cw * R_cw39 * (44 - 39) * kassR_cw
   with kassR_cw = 0.5341
80. R_ccw39ass: R_ccw39 => R_ccw40
   modifier: CheYP_ccw (raises the rate)
   rate = CheYP_ccw * R_ccw39 * (44 - 39) * kassR_cc
   with kassR_cc = 0.5341
81. R_cw40ass: R_cw40 => R_cw41
   modifier: CheYP_cw (raises the rate)
   rate = CheYP_cw * R_cw40 * (44 - 40) * kassR_cw
   with kassR_cw = 0.5341
82. R_ccw40ass: R_ccw40 => R_ccw41
   modifier: CheYP_ccw (raises the rate)
   rate = CheYP_ccw * R_ccw40 * (44 - 40) * kassR_cc
   with kassR_cc = 0.5341
83. R_cw41ass: R_cw41 => R_cw42
   modifier: CheYP_cw (raises the rate)
   rate = CheYP_cw * R_cw41 * (44 - 41) * kassR_cw
   with kassR_cw = 0.5341
84. R_ccw41ass: R_ccw41 => R_ccw42
   modifier: CheYP_ccw (raises the rate)
   rate = CheYP_ccw * R_ccw41 * (44 - 41) * kassR_cc
   with kassR_cc = 0.5341
85. R_cw42ass: R_cw42 => R_cw43
   modifier: CheYP_cw (raises the rate)
   rate = CheYP_cw * R_cw42 * (44 - 42) * kassR_cw
   with kassR_cw = 0.5341
86. R_ccw42ass: R_ccw42 => R_ccw43
   modifier: CheYP_ccw (raises the rate)
   rate = CheYP_ccw * R_ccw42 * (44 - 42) * kassR_cc
   with kassR_cc = 0.5341
87. R_cw43ass: R_cw43 => R_cw44
   modifier: CheYP_cw (raises the rate)
   rate = CheYP_cw * R_cw43 * (44 - 43) * kassR_cw
   with kassR_cw = 0.5341
88. R_ccw43ass: R_ccw43 => R_ccw44
   modifier: CheYP_ccw (raises the rate)
   rate = CheYP_ccw * R_ccw43 * (44 - 43) * kassR_cc
   with kassR_cc = 0.5341
89. R_cw1diss: R_cw1 => R_cw0
   rate = R_cw1 * 1 * kdissR_cw
   with kdissR_cw = 0.9314
90. R_ccw1diss: R_ccw1 => R_ccw0
   rate = R_ccw1 * 1 * kdissR_cc
   with kdissR_cc = 0.9314
91. R_cw2diss: R_cw2 => R_cw1
   rate = R_cw2 * 2 * kdissR_cw
   with kdissR_cw = 0.9314
92. R_ccw2diss: R_ccw2 => R_ccw1
   rate = R_ccw2 * 2 * kdissR_cc
   with kdissR_cc = 0.9314
93. R_cw3diss: R_cw3 => R_cw2
   rate = R_cw3 * 3 * kdissR_cw
   with kdissR_cw = 0.9314
94. R_ccw3diss: R_ccw3 => R_ccw2
   rate = R_ccw3 * 3 * kdissR_cc
   with kdissR_cc = 0.9314
95. R_cw4diss: R_cw4 => R_cw3
   rate = R_cw4 * 4 * kdissR_cw
   with kdissR_cw = 0.9314
96. R_ccw4diss: R_ccw4 => R_ccw3
   rate = R_ccw4 * 4 * kdissR_cc
   with kdissR_cc = 0.9314
97. R_cw5diss: R_cw5 => R_cw4
   rate = R_cw5 * 5 * kdissR_cw
   with kdissR_cw = 0.9314
98. R_ccw5diss: R_ccw5 => R_ccw4
   rate = R_ccw5 * 5 * kdissR_cc
   with kdissR_cc = 0.9314
99. R_cw6diss: R_cw6 => R_cw5
   rate = R_cw6 * 6 * kdissR_cw
   with kdissR_cw = 0.9314
100. R_ccw6diss: R_ccw6 => R_ccw5
   rate = R_ccw6 * 6 * kdissR_cc
   with kdissR_cc = 0.9314
101. R_cw7diss: R_cw7 => R_cw6
   rate = R_cw7 * 7 * kdissR_cw
   with kdissR_cw = 0.9314
102. R_ccw7diss: R_ccw7 => R_ccw6
   rate = R_ccw7 * 7 * kdissR_cc
   with kdissR_cc = 0.9314
103. R_cw8diss: R_cw8 => R_cw7
   rate = R_cw8 * 8 * kdissR_cw
   with kdissR_cw = 0.9314
104. R_ccw8diss: R_ccw8 => R_ccw7
   rate = R_ccw8 * 8 * kdissR_cc
   with kdissR_cc = 0.9314
105. R_cw9diss: R_cw9 => R_cw8
   rate = R_cw9 * 9 * kdissR_cw
   with kdissR_cw = 0.9314
106. R_ccw9diss: R_ccw9 => R_ccw8
   rate = R_ccw9 * 9 * kdissR_cc
   with kdissR_cc = 0.9314
107. R_cw10diss: R_cw10 => R_cw9
   rate = R_cw10 * 10 * kdissR_cw
   with kdissR_cw = 0.9314
108. R_ccw10diss: R_ccw10 => R_ccw9
   rate = R_ccw10 * 10 * kdissR_cc
   with kdissR_cc = 0.9314
109. R_cw11diss: R_cw11 => R_cw10
   rate = R_cw11 * 11 * kdissR_cw
   with kdissR_cw = 0.9314
110. R_ccw11diss: R_ccw11 => R_ccw10
   rate = R_ccw11 * 11 * kdissR_cc
   with kdissR_cc = 0.9314
111. R_cw12diss: R_cw12 => R_cw11
   rate = R_cw12 * 12 * kdissR_cw
   with kdissR_cw = 0.9314
112. R_ccw12diss: R_ccw12 => R_ccw11
   rate = R_ccw12 * 12 * kdissR_cc
   with kdissR_cc = 0.9314
113. R_cw13diss: R_cw13 => R_cw12
   rate = R_cw13 * 13 * kdissR_cw
   with kdissR_cw = 0.9314
114. R_ccw13diss: R_ccw13 => R_ccw12
   rate = R_ccw13 * 13 * kdissR_cc
   with kdissR_cc = 0.9314
115. R_cw14diss: R_cw14 => R_cw13
   rate = R_cw14 * 14 * kdissR_cw
   with kdissR_cw = 0.9314
116. R_ccw14diss: R_ccw14 => R_ccw13
   rate = R_ccw14 * 14 * kdissR_cc
   with kdissR_cc = 0.9314
117. R_cw15diss: R_cw15 => R_cw14
   rate = R_cw15 * 15 * kdissR_cw
   with kdissR_cw = 0.9314
118. R_ccw15diss: R_ccw15 => R_ccw14
   rate = R_ccw15 * 15 * kdissR_cc
   with kdissR_cc = 0.9314
119. R_cw16diss: R_cw16 => R_cw15
   rate = R_cw16 * 16 * kdissR_cw
   with kdissR_cw = 0.9314
120. R_ccw16diss: R_ccw16 => R_ccw15
   rate = R_ccw16 * 16 * kdissR_cc
   with kdissR_cc = 0.9314
121. R_cw17diss: R_cw17 => R_cw16
   rate = R_cw17 * 17 * kdissR_cw
   with kdissR_cw = 0.9314
122. R_ccw17diss: R_ccw17 => R_ccw16
   rate = R_ccw17 * 17 * kdissR_cc
   with kdissR_cc = 0.9314
123. R_cw18diss: R_cw18 => R_cw17
   rate = R_cw18 * 18 * kdissR_cw
   with kdissR_cw = 0.9314
124. R_ccw18diss: R_ccw18 => R_ccw17
   rate = R_ccw18 * 18 * kdissR_cc
   with kdissR_cc = 0.9314
125. R_cw19diss: R_cw19 => R_cw18
   rate = R_cw19 * 19 * kdissR_cw
   with kdissR_cw = 0.9314
126. R_ccw19diss: R_ccw19 => R_ccw18
   rate = R_ccw19 * 19 * kdissR_cc
   with kdissR_cc = 0.9314
127. R_cw20diss: R_cw20 => R_cw19
   rate = R_cw20 * 20 * kdissR_cw
   with kdissR_cw = 0.9314
128. R_ccw20diss: R_ccw20 => R_ccw19
   rate = R_ccw20 * 20 * kdissR_cc
   with kdissR_cc = 0.9314
129. R_cw21diss: R_cw21 => R_cw20
   rate = R_cw21 * 21 * kdissR_cw
   with kdissR_cw = 0.9314
130. R_ccw21diss: R_ccw21 => R_ccw20
   rate = R_ccw21 * 21 * kdissR_cc
   with kdissR_cc = 0.9314
131. R_cw22diss: R_cw22 => R_cw21
   rate = R_cw22 * 22 * kdissR_cw
   with kdissR_cw = 0.9314
132. R_ccw22diss: R_ccw22 => R_ccw21
   rate = R_ccw22 * 22 * kdissR_cc
   with kdissR_cc = 0.9314
133. R_cw23diss: R_cw23 => R_cw22
   rate = R_cw23 * 23 * kdissR_cw
   with kdissR_cw = 0.9314
134. R_ccw23diss: R_ccw23 => R_ccw22
   rate = R_ccw23 * 23 * kdissR_cc
   with kdissR_cc = 0.9314
135. R_cw24diss: R_cw24 => R_cw23
   rate = R_cw24 * 24 * kdissR_cw
   with kdissR_cw = 0.9314
136. R_ccw24diss: R_ccw24 => R_ccw23
   rate = R_ccw24 * 24 * kdissR_cc
   with kdissR_cc = 0.9314
137. R_cw25diss: R_cw25 => R_cw24
   rate = R_cw25 * 25 * kdissR_cw
   with kdissR_cw = 0.9314
138. R_ccw25diss: R_ccw25 => R_ccw24
   rate = R_ccw25 * 25 * kdissR_cc
   with kdissR_cc = 0.9314
139. R_cw26diss: R_cw26 => R_cw25
   rate = R_cw26 * 26 * kdissR_cw
   with kdissR_cw = 0.9314
140. R_ccw26diss: R_ccw26 => R_ccw25
   rate = R_ccw26 * 26 * kdissR_cc
   with kdissR_cc = 0.9314
141. R_cw27diss: R_cw27 => R_cw26
   rate = R_cw27 * 27 * kdissR_cw
   with kdissR_cw = 0.9314
142. R_ccw27diss: R_ccw27 => R_ccw26
   rate = R_ccw27 * 27 * kdissR_cc
   with kdissR_cc = 0.9314
143. R_cw28diss: R_cw28 => R_cw27
   rate = R_cw28 * 28 * kdissR_cw
   with kdissR_cw = 0.9314
144. R_ccw28diss: R_ccw28 => R_ccw27
   rate = R_ccw28 * 28 * kdissR_cc
   with kdissR_cc = 0.9314
145. R_cw29diss: R_cw29 => R_cw28
   rate = R_cw29 * 29 * kdissR_cw
   with kdissR_cw = 0.9314
146. R_ccw29diss: R_ccw29 => R_ccw28
   rate = R_ccw29 * 29 * kdissR_cc
   with kdissR_cc = 0.9314
147. R_cw30diss: R_cw30 => R_cw29
   rate = R_cw30 * 30 * kdissR_cw
   with kdissR_cw = 0.9314
148. R_ccw30diss: R_ccw30 => R_ccw29
   rate = R_ccw30 * 30 * kdissR_cc
   with kdissR_cc = 0.9314
149. R_cw31diss: R_cw31 => R_cw30
   rate = R_cw31 * 31 * kdissR_cw
   with kdissR_cw = 0.9314
150. R_ccw31diss: R_ccw31 => R_ccw30
   rate = R_ccw31 * 31 * kdissR_cc
   with kdissR_cc = 0.9314
151. R_cw32diss: R_cw32 => R_cw31
   rate = R_cw32 * 32 * kdissR_cw
   with kdissR_cw = 0.9314
152. R_ccw32diss: R_ccw32 => R_ccw31
   rate = R_ccw32 * 32 * kdissR_cc
   with kdissR_cc = 0.9314
153. R_cw33diss: R_cw33 => R_cw32
   rate = R_cw33 * 33 * kdissR_cw
   with kdissR_cw = 0.9314
154. R_ccw33diss: R_ccw33 => R_ccw32
   rate = R_ccw33 * 33 * kdissR_cc
   with kdissR_cc = 0.9314
155. R_cw34diss: R_cw34 => R_cw33
   rate = R_cw34 * 34 * kdissR_cw
   with kdissR_cw = 0.9314
156. R_ccw34diss: R_ccw34 => R_ccw33
   rate = R_ccw34 * 34 * kdissR_cc
   with kdissR_cc = 0.9314
157. R_cw35diss: R_cw35 => R_cw34
   rate = R_cw35 * 35 * kdissR_cw
   with kdissR_cw = 0.9314
158. R_ccw35diss: R_ccw35 => R_ccw34
   rate = R_ccw35 * 35 * kdissR_cc
   with kdissR_cc = 0.9314
159. R_cw36diss: R_cw36 => R_cw35
   rate = R_cw36 * 36 * kdissR_cw
   with kdissR_cw = 0.9314
160. R_ccw36diss: R_ccw36 => R_ccw35
   rate = R_ccw36 * 36 * kdissR_cc
   with kdissR_cc = 0.9314
161. R_cw37diss: R_cw37 => R_cw36
   rate = R_cw37 * 37 * kdissR_cw
   with kdissR_cw = 0.9314
162. R_ccw37diss: R_ccw37 => R_ccw36
   rate = R_ccw37 * 37 * kdissR_cc
   with kdissR_cc = 0.9314
163. R_cw38diss: R_cw38 => R_cw37
   rate = R_cw38 * 38 * kdissR_cw
   with kdissR_cw = 0.9314
164. R_ccw38diss: R_ccw38 => R_ccw37
   rate = R_ccw38 * 38 * kdissR_cc
   with kdissR_cc = 0.9314
165. R_cw39diss: R_cw39 => R_cw38
   rate = R_cw39 * 39 * kdissR_cw
   with kdissR_cw = 0.9314
166. R_ccw39diss: R_ccw39 => R_ccw38
   rate = R_ccw39 * 39 * kdissR_cc
   with kdissR_cc = 0.9314
167. R_cw40diss: R_cw40 => R_cw39
   rate = R_cw40 * 40 * kdissR_cw
   with kdissR_cw = 0.9314
168. R_ccw40diss: R_ccw40 => R_ccw39
   rate = R_ccw40 * 40 * kdissR_cc
   with kdissR_cc = 0.9314
169. R_cw41diss: R_cw41 => R_cw40
   rate = R_cw41 * 41 * kdissR_cw
   with kdissR_cw = 0.9314
170. R_ccw41diss: R_ccw41 => R_ccw40
   rate = R_ccw41 * 41 * kdissR_cc
   with kdissR_cc = 0.9314
171. R_cw42diss: R_cw42 => R_cw41
   rate = R_cw42 * 42 * kdissR_cw
   with kdissR_cw = 0.9314
172. R_ccw42diss: R_ccw42 => R_ccw41
   rate = R_ccw42 * 42 * kdissR_cc
   with kdissR_cc = 0.9314
173. R_cw43diss: R_cw43 => R_cw42
   rate = R_cw43 * 43 * kdissR_cw
   with kdissR_cw = 0.9314
174. R_ccw43diss: R_ccw43 => R_ccw42
   rate = R_ccw43 * 43 * kdissR_cc
   with kdissR_cc = 0.9314
175. R_cw44diss: R_cw44 => R_cw43
   rate = R_cw44 * 44 * kdissR_cw
   with kdissR_cw = 0.9314
176. R_ccw44diss: R_ccw44 => R_ccw43
   rate = R_ccw44 * 44 * kdissR_cc
   with kdissR_cc = 0.9314
177. R_cw0toC_cw0: R_cw0 => C_cw0
   rate = R_cw0 * k10_cw * exp(0 * R_cw)
   with k10_cw = 810000, R_cw = 0.6
178. R_ccw0toC_ccw0: R_ccw0 => C_ccw0
   rate = R_ccw0 * k10_cc * exp(0 * R_cc)
   with k10_cc = 810000, R_cc = 0.6
179. R_cw1toC_cw1: R_cw1 => C_cw1
   rate = R_cw1 * k10_cw * exp((-1) * R_cw)
   with k10_cw = 810000, R_cw = 0.6
180. R_ccw1toC_ccw1: R_ccw1 => C_ccw1
   rate = R_ccw1 * k10_cc * exp((-1) * R_cc)
   with k10_cc = 810000, R_cc = 0.6
181. R_cw2toC_cw2: R_cw2 => C_cw2
   rate = R_cw2 * k10_cw * exp((-2) * R_cw)
   with k10_cw = 810000, R_cw = 0.6
182. R_ccw2toC_ccw2: R_ccw2 => C_ccw2
   rate = R_ccw2 * k10_cc * exp((-2) * R_cc)
   with k10_cc = 810000, R_cc = 0.6
183. R_cw3toC_cw3: R_cw3 => C_cw3
   rate = R_cw3 * k10_cw * exp((-3) * R_cw)
   with k10_cw = 810000, R_cw = 0.6
184. R_ccw3toC_ccw3: R_ccw3 => C_ccw3
   rate = R_ccw3 * k10_cc * exp((-3) * R_cc)
   with k10_cc = 810000, R_cc = 0.6
185. R_cw4toC_cw4: R_cw4 => C_cw4
   rate = R_cw4 * k10_cw * exp((-4) * R_cw)
   with k10_cw = 810000, R_cw = 0.6
186. R_ccw4toC_ccw4: R_ccw4 => C_ccw4
   rate = R_ccw4 * k10_cc * exp((-4) * R_cc)
   with k10_cc = 810000, R_cc = 0.6
187. R_cw5toC_cw5: R_cw5 => C_cw5
   rate = R_cw5 * k10_cw * exp((-5) * R_cw)
   with k10_cw = 810000, R_cw = 0.6
188. R_ccw5toC_ccw5: R_ccw5 => C_ccw5
   rate = R_ccw5 * k10_cc * exp((-5) * R_cc)
   with k10_cc = 810000, R_cc = 0.6
189. R_cw6toC_cw6: R_cw6 => C_cw6
   rate = R_cw6 * k10_cw * exp((-6) * R_cw)
   with k10_cw = 810000, R_cw = 0.6
190. R_ccw6toC_ccw6: R_ccw6 => C_ccw6
   rate = R_ccw6 * k10_cc * exp((-6) * R_cc)
   with k10_cc = 810000, R_cc = 0.6
191. R_cw7toC_cw7: R_cw7 => C_cw7
   rate = R_cw7 * k10_cw * exp((-7) * R_cw)
   with k10_cw = 810000, R_cw = 0.6
192. R_ccw7toC_ccw7: R_ccw7 => C_ccw7
   rate = R_ccw7 * k10_cc * exp((-7) * R_cc)
   with k10_cc = 810000, R_cc = 0.6
193. R_cw8toC_cw8: R_cw8 => C_cw8
   rate = R_cw8 * k10_cw * exp((-8) * R_cw)
   with k10_cw = 810000, R_cw = 0.6
194. R_ccw8toC_ccw8: R_ccw8 => C_ccw8
   rate = R_ccw8 * k10_cc * exp((-8) * R_cc)
   with k10_cc = 810000, R_cc = 0.6
195. R_cw9toC_cw9: R_cw9 => C_cw9
   rate = R_cw9 * k10_cw * exp((-9) * R_cw)
   with k10_cw = 810000, R_cw = 0.6
196. R_ccw9toC_ccw9: R_ccw9 => C_ccw9
   rate = R_ccw9 * k10_cc * exp((-9) * R_cc)
   with k10_cc = 810000, R_cc = 0.6
197. R_cw10toC_cw10: R_cw10 => C_cw10
   rate = R_cw10 * k10_cw * exp((-10) * R_cw)
   with k10_cw = 810000, R_cw = 0.6
198. R_ccw10toC_ccw10: R_ccw10 => C_ccw10
   rate = R_ccw10 * k10_cc * exp((-10) * R_cc)
   with k10_cc = 810000, R_cc = 0.6
199. R_cw11toC_cw11: R_cw11 => C_cw11
   rate = R_cw11 * k10_cw * exp((-11) * R_cw)
   with k10_cw = 810000, R_cw = 0.6
200. R_ccw11toC_ccw11: R_ccw11 => C_ccw11
   rate = R_ccw11 * k10_cc * exp((-11) * R_cc)
   with k10_cc = 810000, R_cc = 0.6
201. R_cw12toC_cw12: R_cw12 => C_cw12
   rate = R_cw12 * k10_cw * exp((-12) * R_cw)
   with k10_cw = 810000, R_cw = 0.6
202. R_ccw12toC_ccw12: R_ccw12 => C_ccw12
   rate = R_ccw12 * k10_cc * exp((-12) * R_cc)
   with k10_cc = 810000, R_cc = 0.6
203. R_cw13toC_cw13: R_cw13 => C_cw13
   rate = R_cw13 * k10_cw * exp((-13) * R_cw)
   with k10_cw = 810000, R_cw = 0.6
204. R_ccw13toC_ccw13: R_ccw13 => C_ccw13
   rate = R_ccw13 * k10_cc * exp((-13) * R_cc)
   with k10_cc = 810000, R_cc = 0.6
205. R_cw14toC_cw14: R_cw14 => C_cw14
   rate = R_cw14 * k10_cw * exp((-14) * R_cw)
   with k10_cw = 810000, R_cw = 0.6
206. R_ccw14toC_ccw14: R_ccw14 => C_ccw14
   rate = R_ccw14 * k10_cc * exp((-14) * R_cc)
   with k10_cc = 810000, R_cc = 0.6
207. R_cw15toC_cw15: R_cw15 => C_cw15
   rate = R_cw15 * k10_cw * exp((-15) * R_cw)
   with k10_cw = 810000, R_cw = 0.6
208. R_ccw15toC_ccw15: R_ccw15 => C_ccw15
   rate = R_ccw15 * k10_cc * exp((-15) * R_cc)
   with k10_cc = 810000, R_cc = 0.6
209. R_cw16toC_cw16: R_cw16 => C_cw16
   rate = R_cw16 * k10_cw * exp((-16) * R_cw)
   with k10_cw = 810000, R_cw = 0.6
210. R_ccw16toC_ccw16: R_ccw16 => C_ccw16
   rate = R_ccw16 * k10_cc * exp((-16) * R_cc)
   with k10_cc = 810000, R_cc = 0.6
211. R_cw17toC_cw17: R_cw17 => C_cw17
   rate = R_cw17 * k10_cw * exp((-17) * R_cw)
   with k10_cw = 810000, R_cw = 0.6
212. R_ccw17toC_ccw17: R_ccw17 => C_ccw17
   rate = R_ccw17 * k10_cc * exp((-17) * R_cc)
   with k10_cc = 810000, R_cc = 0.6
213. R_cw18toC_cw18: R_cw18 => C_cw18
   rate = R_cw18 * k10_cw * exp((-18) * R_cw)
   with k10_cw = 810000, R_cw = 0.6
214. R_ccw18toC_ccw18: R_ccw18 => C_ccw18
   rate = R_ccw18 * k10_cc * exp((-18) * R_cc)
   with k10_cc = 810000, R_cc = 0.6
215. R_cw19toC_cw19: R_cw19 => C_cw19
   rate = R_cw19 * k10_cw * exp((-19) * R_cw)
   with k10_cw = 810000, R_cw = 0.6
216. R_ccw19toC_ccw19: R_ccw19 => C_ccw19
   rate = R_ccw19 * k10_cc * exp((-19) * R_cc)
   with k10_cc = 810000, R_cc = 0.6
217. R_cw20toC_cw20: R_cw20 => C_cw20
   rate = R_cw20 * k10_cw * exp((-20) * R_cw)
   with k10_cw = 810000, R_cw = 0.6
218. R_ccw20toC_ccw20: R_ccw20 => C_ccw20
   rate = R_ccw20 * k10_cc * exp((-20) * R_cc)
   with k10_cc = 810000, R_cc = 0.6
219. R_cw21toC_cw21: R_cw21 => C_cw21
   rate = R_cw21 * k10_cw * exp((-21) * R_cw)
   with k10_cw = 810000, R_cw = 0.6
220. R_ccw21toC_ccw21: R_ccw21 => C_ccw21
   rate = R_ccw21 * k10_cc * exp((-21) * R_cc)
   with k10_cc = 810000, R_cc = 0.6
221. R_cw22toC_cw22: R_cw22 => C_cw22
   rate = R_cw22 * k10_cw * exp((-22) * R_cw)
   with k10_cw = 810000, R_cw = 0.6
222. R_ccw22toC_ccw22: R_ccw22 => C_ccw22
   rate = R_ccw22 * k10_cc * exp((-22) * R_cc)
   with k10_cc = 810000, R_cc = 0.6
223. R_cw23toC_cw23: R_cw23 => C_cw23
   rate = R_cw23 * k10_cw * exp((-23) * R_cw)
   with k10_cw = 810000, R_cw = 0.6
224. R_ccw23toC_ccw23: R_ccw23 => C_ccw23
   rate = R_ccw23 * k10_cc * exp((-23) * R_cc)
   with k10_cc = 810000, R_cc = 0.6
225. R_cw24toC_cw24: R_cw24 => C_cw24
   rate = R_cw24 * k10_cw * exp((-24) * R_cw)
   with k10_cw = 810000, R_cw = 0.6
226. R_ccw24toC_ccw24: R_ccw24 => C_ccw24
   rate = R_ccw24 * k10_cc * exp((-24) * R_cc)
   with k10_cc = 810000, R_cc = 0.6
227. R_cw25toC_cw25: R_cw25 => C_cw25
   rate = R_cw25 * k10_cw * exp((-25) * R_cw)
   with k10_cw = 810000, R_cw = 0.6
228. R_ccw25toC_ccw25: R_ccw25 => C_ccw25
   rate = R_ccw25 * k10_cc * exp((-25) * R_cc)
   with k10_cc = 810000, R_cc = 0.6
229. R_cw26toC_cw26: R_cw26 => C_cw26
   rate = R_cw26 * k10_cw * exp((-26) * R_cw)
   with k10_cw = 810000, R_cw = 0.6
230. R_ccw26toC_ccw26: R_ccw26 => C_ccw26
   rate = R_ccw26 * k10_cc * exp((-26) * R_cc)
   with k10_cc = 810000, R_cc = 0.6
231. R_cw27toC_cw27: R_cw27 => C_cw27
   rate = R_cw27 * k10_cw * exp((-27) * R_cw)
   with k10_cw = 810000, R_cw = 0.6
232. R_ccw27toC_ccw27: R_ccw27 => C_ccw27
   rate = R_ccw27 * k10_cc * exp((-27) * R_cc)
   with k10_cc = 810000, R_cc = 0.6
233. R_cw28toC_cw28: R_cw28 => C_cw28
   rate = R_cw28 * k10_cw * exp((-28) * R_cw)
   with k10_cw = 810000, R_cw = 0.6
234. R_ccw28toC_ccw28: R_ccw28 => C_ccw28
   rate = R_ccw28 * k10_cc * exp((-28) * R_cc)
   with k10_cc = 810000, R_cc = 0.6
235. R_cw29toC_cw29: R_cw29 => C_cw29
   rate = R_cw29 * k10_cw * exp((-29) * R_cw)
   with k10_cw = 810000, R_cw = 0.6
236. R_ccw29toC_ccw29: R_ccw29 => C_ccw29
   rate = R_ccw29 * k10_cc * exp((-29) * R_cc)
   with k10_cc = 810000, R_cc = 0.6
237. R_cw30toC_cw30: R_cw30 => C_cw30
   rate = R_cw30 * k10_cw * exp((-30) * R_cw)
   with k10_cw = 810000, R_cw = 0.6
238. R_ccw30toC_ccw30: R_ccw30 => C_ccw30
   rate = R_ccw30 * k10_cc * exp((-30) * R_cc)
   with k10_cc = 810000, R_cc = 0.6
239. R_cw31toC_cw31: R_cw31 => C_cw31
   rate = R_cw31 * k10_cw * exp((-31) * R_cw)
   with k10_cw = 810000, R_cw = 0.6
240. R_ccw31toC_ccw31: R_ccw31 => C_ccw31
   rate = R_ccw31 * k10_cc * exp((-31) * R_cc)
   with k10_cc = 810000, R_cc = 0.6
241. R_cw32toC_cw32: R_cw32 => C_cw32
   rate = R_cw32 * k10_cw * exp((-32) * R_cw)
   with k10_cw = 810000, R_cw = 0.6
242. R_ccw32toC_ccw32: R_ccw32 => C_ccw32
   rate = R_ccw32 * k10_cc * exp((-32) * R_cc)
   with k10_cc = 810000, R_cc = 0.6
243. R_cw33toC_cw33: R_cw33 => C_cw33
   rate = R_cw33 * k10_cw * exp((-33) * R_cw)
   with k10_cw = 810000, R_cw = 0.6
244. R_ccw33toC_ccw33: R_ccw33 => C_ccw33
   rate = R_ccw33 * k10_cc * exp((-33) * R_cc)
   with k10_cc = 810000, R_cc = 0.6
245. R_cw34toC_cw34: R_cw34 => C_cw34
   rate = R_cw34 * k10_cw * exp((-34) * R_cw)
   with k10_cw = 810000, R_cw = 0.6
246. R_ccw34toC_ccw34: R_ccw34 => C_ccw34
   rate = R_ccw34 * k10_cc * exp((-34) * R_cc)
   with k10_cc = 810000, R_cc = 0.6
247. R_cw35toC_cw35: R_cw35 => C_cw35
   rate = R_cw35 * k10_cw * exp((-35) * R_cw)
   with k10_cw = 810000, R_cw = 0.6